EC 3.4.24.46: adamalysin

Reaction catalysed:
- Cleavage of 1-Phe-|-Val-2, 5-His-|-Leu-6, 14-Ala-|-Leu-15, 15-Leu-|-Tyr-16, and 16-Tyr-|-Leu-17 of insulin B chain
Other names: Crotalus adamanteus metalloendopeptidase; proteinase I and II
Comments:
- From the venom of the eastern diamondback rattlesnake (Crotalus adamanteus).
- Two isoenzymes of approximately 24 kDa that inactivate alpha1-proteinase inhibitor by a single cleavage.
- Belongs to peptidase family M12B.
Class: Hydrolases (EC 3.-.-.-) > Acting on peptide bonds (peptidases) (EC 3.4.-.-) > Metalloendopeptidases (EC 3.4.24.-)
Cofactors recorded on its proteins: Zn(2+) (1)

Swiss-Prot proteins (1 in 1 organisms):
- Crotalus adamanteus (Eastern diamondback rattlesnake): P34179
